Pathway: IMP biosynthesis via de novo pathway
Organism: Aromatoleum aromaticum (strain DSM 19018 / LMG 30748 / EbN1) (Azoarcus sp. (strain EbN1))

Class: Purine metabolism

Sub-pathway: 5-amino-1-(5-phospho-D-ribosyl)imidazole from N(2)-formyl-N(1)-(5-phospho-D-ribosyl)glycinamide
Step 2 of 2: Phosphoribosylformylglycinamidine cyclo-ligase, gene purM (AZOSEA40290), UniProt Q5NXR0, EC 6.3.3.1
  2-formamido-N(1)-(5-O-phospho-beta-D-ribosyl)acetamidine + ATP = 5-amino-1-(5-phospho-beta-D-ribosyl)imidazole + ADP + phosphate + H(+) [RHEA:23032]
  Location: Cytoplasm
  Evidence for the pathway: by sequence model

Sub-pathway: 5-amino-1-(5-phospho-D-ribosyl)imidazole-4-carboxamide from 5-amino-1-(5-phospho-D-ribosyl)imidazole-4-carboxylate
Step 1 of 2: Phosphoribosylaminoimidazole-succinocarboxamide synthase, gene purC (AZOSEA05920), UniProt Q5P7J7, EC 6.3.2.6
  5-amino-1-(5-phospho-D-ribosyl)imidazole-4-carboxylate + L-aspartate + ATP = (2S)-2-[5-amino-1-(5-phospho-beta-D-ribosyl)imidazole-4-carboxamido]succinate + ADP + phosphate + 2 H(+) [RHEA:22628]
  Evidence for the pathway: by sequence model
